MNXR206959: reaction in the MetaNetX namespace

Reaction: paclitaxel [side 1] = paclitaxel [side 2]
Mass and charge balanced. Transport between compartments.
Compounds:
- paclitaxel (MNXM1560764; vmhM:taxol), C47H51NO14, charge 0, SMILES CC(=O)O[C@H]1C(=O)C2(C)C(C(OC(=O)C3=CC=CC=C3)C3(O)C[C@H](OC(=O)[C@H](O)[C@@H](N=C(O)C4=CC=CC=C4)C4=CC=CC=C4)C(C)=C1C3(C)C)C1(OC(C)=O)CO[C@@H]1C[C@@H]2O

The same reaction in each source database:
- VMH TAXOLte: paclitaxel [extracellular] => paclitaxel [cytosol]
